A biochemical reaction

Equation:
19-Oxotestosterone + Oxygen + [Reduced NADPH---hemoprotein reductase] <=> Estradiol-17beta + Formate + [Oxidized NADPH---hemoprotein reductase] + H2O

Compounds:
  H2O (C00001, H2O)
  Oxygen (C00007, O2)
  Formate (C00058, CH2O2)
  Estradiol-17beta (C00951, C18H24O2)
  [Reduced NADPH---hemoprotein reductase] (C03024)
  [Oxidized NADPH---hemoprotein reductase] (C03161)
  19-Oxotestosterone (C05295, C19H26O3)

Substrate-product pairs:
  Estradiol-17beta / 19-Oxotestosterone (RC02649)

Pathways:
  Steroid hormone biosynthesis (map00140)
  Metabolic pathways (map01100)

Name of this reaction: 19-oxotestosterone,NADPH---hemoprotein reductase:oxygen oxidoreductase (aromatizing, formate-forming)
KEGG reaction R03087

Enzymes:
  aromatase (EC 1.14.14.14)

Orthologs:
  aromatase (CYP19A, K07434): human CYP19A1

Comment:
  aromatase, ARO
  following after R04761

Cross-references:
  RHEA: 38190
